Text mining of the figure suggests these Homo sapiens genes: HPSE, GLYAT, HTN3

Caption: His biosynthetic pathway in microorganisms. The first enzyme, ATP-PRT, is feedback inhibited by the pathway end product, l-His (; ).
Paper: Molecular Cloning and Characterization of ATP-Phosphoribosyl Transferase from Arabidopsis, a Key Enzyme in the Histidine Biosynthetic Pathway. Daisaku Ohta, et al. Plant Physiol. 2000 Mar;122(3):907-914. PMC58927, F1
Pathway figure: His biosynthetic pathway in microorganisms
